Rare lipoprotein A (rlpA, b0633, UniProt P10100)

Organism: Escherichia coli K-12 MG1655
EC: 4.2.2.-
General function: plasma membrane

Gene Ontology:
Function: plasma membrane